Overview of the picornavirus replication cycle
The VP3 protein of duck hepatitis A virus mediates host cell adsorption and apoptosis. Yalan Lai, et al. Sci Rep. 2019;9:16783. PMC6856352, Figure 10

Overview of the picornavirus replication cycle. Steps 1–9 are the replication cycle of picornaviruses–. The dotted line indicates the pathway by which the VP3 protein induces apoptosis.

Candidate Homo sapiens genes, from OCR of the figure and alias matching: AKT2, AKT3, AKT1
